Possible Homo sapiens genes, matched automatically to the figure's text: ABCB9, TAP1, CD8B, TAP2, CD4, CD8A

Caption: Pathways of antigen processing and presentation. Endogenous proteins are degraded in the cytoplasm by the proteasome. Cleaved peptides are ushered into the endoplasmic reticulum by TAP (transporter associated with antigen processing), where they are loaded onto preformed MHC I/β2m complexes. Stable MHC I:peptide binding allows the complexes to traffic via the Golgi to the cell surface for antigen presentation to CD8+ T-cells. MHC II molecules are formed in the endoplasmic reticulum (ER) and traffic through the Golgi. The invariant chain is used to prevent binding of “self” peptides and to stabilize the MHC II complex. Upon entry into the MHC II compartments (MIIC), the invariant chain is degraded, leaving a small, class II-associated peptide (CLIP). Within the MIIC, the CLIP is replaced with peptides resulting from degradation of endocytosed pathogens. For ectopic expression, genes can be introduced by virus infection or RNA/DNA transfection. Unless otherwise modified, proteins expressed by either strategy are typically processed by the proteasome and presented on MHC I molecules. However, proteins can be also targeted to the MHC II pathway by tagging with sorting signals, including lysosome-associated membrane protein-1 (LAMP-1). TAA, tumor-associated antigen.
Paper: Engineering Dendritic Cells to Enhance Cancer Immunotherapy. Jeanette E Boudreau, et al. Mol Ther. 2011 May;19(5):841-853. PMC3098642, F1
Pathway figure: Pathways of antigen processing and presentation
